# PIGBOS1
Organism: Homo sapiens
Identifier: A0A0B4J2F0
Protein name: Protein PIGBOS1

Regulation collected from pathway and interaction resources:
- CLCC1 (Chloride channel CLIC-like protein 1) activates PIGBOS1 [IntAct, SIGNOR; PMID 31653868]

Intercellular roles and location: intracellular, transmembrane